Network analysis and hypothetical model construction
RNA-seq reveals tight junction-relevant erythropoietic fate induced by OCT4 in human hair follicle mesenchymal stem cells. Xiaozhen Yu, et al. Stem Cell Res Ther. 2020;11:454. PMC7590701, F6

Network analysis and hypothetical model construction. a A pluripotency regulatory network of floating hHFMSCsOCT4. Red dots indicate genes that are upregulated, blue dots are downregulated genes, and undifferentially expressed genes are shown in gray. The size of the dot is proportional to the absolute value of the log2-fold change value. b Hypothetical model in which OCT4-reprogrammed hHFMSCs modulate pluripotency and hematopoietic capacity by regulating morphology and adhesion via the TJ pathway. The red box represents genes upregulated genes in cells, and green one represents downregulated genes. Circles with different shades of color represent changes in cell adhesion, and light to dark represent low to high

Candidate Homo sapiens genes, from OCR of the figure and alias matching: FGFR2, KLF4, FLII, STAT3, BMP4, LEFTY2, CD44, HOXB3, JAM3, RHD, ACTB, RUNX1
Candidate Mus musculus genes, from OCR of the figure and alias matching: Fgfr2, Klf4, Flii, Stat3, Bmp4, Lefty2, Cd44, Hoxb3, Jam3, Rhd, Actb, Runx1
